Pathway figure: T cell receptor signaling pathway showing downstream mediators regulated by DNA methylation, gene/protein expression and/or protein phosphorylation
Paper: A multi-omic analysis of human naïve CD4+ T cells. Christopher J. Mitchell, et al. BMC Syst Biol. 2015;9:75. PMC4636073, F7
Automatic matches of the figure's words to Homo sapiens gene names (unchecked): CD3D, CD3E, CD3G, PTPRO, CD4, CD28, CTLA4, PDCD1, CD247, ICOS, FYN, CBL, LCK, ZAP70, GRAP2, LCP2, LAT, ITK, PDPK1, GRB2, AKT1, SOS1, PLCG1, NCK1, VAV1, NCK2, MAP3K8, HRAS, NRAS, GSK3B, KRAS, PAK1, RHOA, MAP3K14, CDC42, PRKCD, CARD11, RAF1, BCL10, MALT1, CHUK, MAP3K7, MAP2K1, IKBKB, IKBKG, MAP2K2, MAP2K7, NFKBIA, MAPK1, MAPK3, NFKBIB, MAPK9, NFKBIE, NFATC1, JUN, FOS, RELA, NFKB1, IL2, IL4, IL10, CDK4, IFNG, IL5

Caption: T cell receptor signaling pathway showing downstream mediators regulated by DNA methylation, gene/protein expression and/or protein phosphorylation. T cell receptor signaling pathway depicting genes with their corresponding promoter methylation status, gene and protein expression levels and phosphorylation status between naïve and memory T cells. Promoter methylation status, transcriptomic, proteomic and phosphoproteomic measurements were imported into GeneSpring and overlaid onto the TCR signaling pathway to identify molecular signatures underlying the transition from naïve CD4+ T cells to memory CD4+ T cells. Different shapes are used to denote promoter methylation, mRNA, protein and phosphorylation status. Red indicates high in naïve CD4+ T cells, blue indicates high in memory CD4+ T cells and the unchanged are depicted in white. Different colored arrows are used to depict various modes of regulation of pathway components
